Organism: Thermoanaerobacter sp. (strain X514)

Sub-pathway: (S)-tetrahydrodipicolinate from L-aspartate
Step 3 of 4: 4-hydroxy-tetrahydrodipicolinate synthase, gene dapA (Teth514_2184), UniProt B0K4I3, EC 4.3.3.7
  L-aspartate 4-semialdehyde + pyruvate = (2S,4S)-4-hydroxy-2,3,4,5-tetrahydrodipicolinate + H2O + H(+) [RHEA:34171]
  Location: Cytoplasm
  Function: Catalyzes the condensation of (S)-aspartate-beta-semialdehyde [(S)-ASA] and pyruvate to 4-hydroxy-tetrahydrodipicolinate (HTPA).
  Evidence for the pathway: by sequence model

Sub-pathway: LL-2,6-diaminopimelate from (S)-tetrahydrodipicolinate (acetylase route)
Step 1 of 3: 2,3,4,5-tetrahydropyridine-2,6-dicarboxylate N-acetyltransferase, gene dapH (Teth514_2186), UniProt B0K4I5, EC 2.3.1.89
  (S)-2,3,4,5-tetrahydrodipicolinate + acetyl-CoA + H2O = L-2-acetamido-6-oxoheptanedioate + CoA [RHEA:13085]
  Function: Catalyzes the transfer of an acetyl group from acetyl-CoA to tetrahydrodipicolinate.
  Evidence for the pathway: by sequence model

Pathway: L-lysine biosynthesis via DAP pathway (amino-acid biosynthesis) in Thermoanaerobacter sp. (strain X514).
